Mammalian NAD+metabolic pathways
Nuclear ADP-Ribosylation Reactions in Mammalian Cells: Where Are We Today and Where Are We Going?. Paul O. Hassa, et al. Microbiol Mol Biol Rev. 2006 Sep;70(3):789-829. PMC1594587, F1

Mammalian NAD+metabolic pathways. The biosynthesis of NAD+ occurs through both de novo and salvage pathways (). In mammalian cells, 90% of free tryptophan is metabolized through the kynurenine pathway, leading to the de novo synthesis of NAD+. The three different salvage pathways start either from nicotinamide (Nam), nicotinic acid (Na), or nicotinamide riboside (NR). In mammals, the origin of nicotinic acid is mainly nutritional. Nicotinamide, a product of NAD+ hydrolysis, is first converted into nicotinamide mononucleotide (NMN) and then into NAD+ by nicotinamide phosphoribosyl transferase (NamPRT) and nicotinamide mononucleotide adenylyl transferases (Na/NMNAT-1, -2, and -3), respectively. Nicotinamide riboside was recently shown to serve as a precursor for NAD+synthesis, connected to the Nam salvage pathway through NMN (). Nicotinamide riboside is converted to NMN by the ATP-consuming nicotinamide riboside kinases 1 and 2 (NRK-1 and -2) (). Nicotinic acid can be converted through the Preiss-Handler salvage pathway into nicotinic acid mononucleotide (NaNM) and nicotinate adenine dinucleotide by the concerted actions of nicotinic acid phosphoribosyl transferase (NaPRT) and Na/NMNAT-1, -2, and -3, respectively. Nicotinate adenine dinucleotide is directly transformed into NAD+ by the glutamine-hydrolyzing NAD+ synthetase (NADS). Na/NMNATs are ATP-consuming enzymes, using either NaMN or NMN as a substrate. Whether both NamPRT and NaPRT are also ATP-consuming enzymes in vivo is not certain. Thus, when the Preiss-Handler salvage pathway is used, the cell invests three or four molecules of ATP from Na to NAD+, depending on whether NaPRT is also an ATP-consuming enzyme in vivo. In mammalian cells, under the conditions where NAD+ is used as a glycohydrolase substrate, the Nam salvage pathway is required, since there is no nicotinamidase to produce nicotinic acid. Depending on whether NamPRT uses one ATP molecule to convert Nam into NMN, the Nam salvage pathway consumes two or three ATP molecules from Nam to NAD+. The de novo pathway is connected to the Preiss-Handler salvage pathway through NaMN. NAD+ can be hydrolyzed by various enzymatic activities, such as PARPs, MARTs, SIRTs, and ADP-ribosyl cyclases, which release the Nam moiety from NAD+ to produce poly-ADP-ribose, mono-ADP-ribosyl-protein, acetyl-ADP-ribose (O-AADPR), or cyclic-ADP-ribose (cADPR) and nicotinate adenine dinucleotide phosphate (NAADP), respectively. These products are then further metabolized by different hydrolase activities, yielding ADP-ribose (ADPR), which, in turn, can be transformed into 5-phosphribosyl-1-pyrophosphate (PRPP) by the ATP-consuming ADP-ribose pyrophosphatase (ARPP)/ribose phosphate pyrophosphokinase (RPPK) pathway. PRPP is used by the Nam salvage pathway enzymes NamPRT and NaPRT.
